Organism: Helicobacter hepaticus (strain ATCC 51449 / 3B1)

Sub-pathway: (S)-tetrahydrodipicolinate from L-aspartate
Step 3 of 4: 4-hydroxy-tetrahydrodipicolinate synthase, gene dapA (HH_1626), UniProt Q7VFP9, EC 4.3.3.7
  L-aspartate 4-semialdehyde + pyruvate = (2S,4S)-4-hydroxy-2,3,4,5-tetrahydrodipicolinate + H2O + H(+) [RHEA:34171]
  Location: Cytoplasm
  Function: Catalyzes the condensation of (S)-aspartate-beta-semialdehyde [(S)-ASA] and pyruvate to 4-hydroxy-tetrahydrodipicolinate (HTPA).
  Evidence for the pathway: by sequence model
Step 4 of 4: 4-hydroxy-tetrahydrodipicolinate reductase, gene dapB (HH_0487), UniProt Q7VIW7, EC 1.17.1.8
  (S)-2,3,4,5-tetrahydrodipicolinate + NAD(+) + H2O = (2S,4S)-4-hydroxy-2,3,4,5-tetrahydrodipicolinate + NADH + H(+) [RHEA:35323]
  (S)-2,3,4,5-tetrahydrodipicolinate + NADP(+) + H2O = (2S,4S)-4-hydroxy-2,3,4,5-tetrahydrodipicolinate + NADPH + H(+) [RHEA:35331]
  Location: Cytoplasm
  Evidence for the pathway: by sequence model

Sub-pathway: LL-2,6-diaminopimelate from (S)-tetrahydrodipicolinate (succinylase route)
Step 3 of 3: Succinyl-diaminopimelate desuccinylase, gene dapE (HH_1805), UniProt Q7VF72, EC 3.5.1.18
  N-succinyl-(2S,6S)-2,6-diaminopimelate + H2O = (2S,6S)-2,6-diaminopimelate + succinate [RHEA:22608]
  Cofactors: Zn(2+), Co(2+)
  Function: Catalyzes the hydrolysis of N-succinyl-L,L-diaminopimelic acid (SDAP), forming succinate and LL-2,6-diaminopimelate (DAP), an intermediate involved in the bacterial biosynthesis of lysine and meso-diaminopimelic acid, an essential component of bacterial cell walls.
  Evidence for the pathway: by sequence model

Pathway: L-lysine biosynthesis via DAP pathway (amino-acid biosynthesis) in Helicobacter hepaticus (strain ATCC 51449 / 3B1).
